Reaction: 3 hydroxynonanoic acid + CoA = 3 Hydroxynonanoyl CoA + H2O
Not balanced or not checked.
Compounds:
- 3 hydroxynonanoic acid (MNXM1092448; biggM:R_3hnonaa)
- CoA (MNXM727276; chebi:57287), C21H32N7O16P3S, charge -4, SMILES CC(C)(COP(=O)([O-])OP(=O)([O-])OC[C@H]1O[C@@H](N2C=NC3=C2N=CN=C3N)[C@H](O)[C@@H]1OP(=O)([O-])[O-])[C@@H](O)C(=O)NCCC(=O)NCCS
- 3 Hydroxynonanoyl CoA (MNXM1092449; biggM:R_3hnonacoa)
- H2O (WATER; mnx:WATER), H2O, charge 0, SMILES [H]O[H]

The same reaction in each source database:
- BiGG: Coenzyme A + H+ + 3 hydroxynonanoic acid = H2O H2O + 3 Hydroxynonanoyl CoA

Names: R hydroxy acyl CoA thioesterase C90

Source identifiers: BiGG RHACOAE90
MetaNetX MNXR162556
